Pulmonary Hypertension, Primary, 1, With Hereditary Hemorrhagic Telangiectasia
Organism: Homo sapiens
Source: DisGeNet, disease

Members (7):
BMPR2, CAV1, HDAC1, HDAC4, HDAC5, KCNK3, SMAD9